MNXR182948: L-lysyl-tRNA(Lys):phosphatidylglycerol 3-O-lysyltransferase

Reaction: a 1,2-diacyl-sn-glycero-3-phospho-1'-(3'-O-L-lysyl)-sn-glycerol (MNXM6848) + a tRNALys (MNXM90881) = Phosphatidylglycerol (MNXM725992) + L-Lysyl-tRNA (MNXM741244)
Not balanced or not checked.

The same reaction in each source database:
- ModelSEED rxn39422 (L-lysyl-tRNA(Lys):phosphatidylglycerol 3-O-lysyltransferase): L-Lysyl-tRNA + Phosphatidylglycerol = tRNA(Lys) + 3-Phosphatidyl-1'-(3'-O-L-lysyl)glycerol
